A biochemical reaction

## Equation
2',4,4',6'-Tetrahydroxychalcone 4'-O-glucoside + Oxygen <=> Aureusidin 6-O-glucoside + H2O

## Compounds
- H2O (C00001, H2O)
- Oxygen (C00007, O2)
- 2',4,4',6'-Tetrahydroxychalcone 4'-O-glucoside (C16407, C21H22O10)
- Aureusidin 6-O-glucoside (C16409, C21H20O11)

## Substrate-product pairs
- 2',4,4',6'-Tetrahydroxychalcone 4'-O-glucoside / Aureusidin 6-O-glucoside (RC02001)

## Pathways
- Flavonoid biosynthesis (map00941)
- Biosynthesis of secondary metabolites (map01110)

Name of this reaction: 2',4,4',6'-tetrahydroxychalcone 4'-O-glucoside:oxygen oxidoreductase
KEGG reaction R08008

## Enzymes
- aureusidin synthase (EC 1.21.3.6)

## Orthologs
- aureusidin synthase (AS1, K13079)

## Cross-references
- RHEA: 34206
